plant stanol ester
Mesocricetus auratus, Comparative Toxicogenomics Database, MeSH C407042

Plant stanol ester results in decreased expression of mRNA:
- ABCG5, ABCG8 (PMID 15342687)
